CHD8: innate immunity interactions
Curated in InnateDB. Organism: Homo sapiens.

- CHD8 interacts with IRF3 (transcriptional regulation). chromatin immunoprecipitation assays, epithelial cell, cervical cancer cell line, PMID 17938208
- CHD8 interacts with LSM2 (physical association; LSM2 dna). chromatin immunoprecipitation assays, epithelial cell, cervical cancer cell line, PMID 17938208
- CHD8 interacts with SMAD3 (physical association). tandem affinity purification, keratinocyte, keratinocyte cell line, PMID 18729074; affinity chromatography technology, PMID 18729074
- CHD8 interacts with SNRPA (physical association; SNRPA dna). chromatin immunoprecipitation assays, epithelial cell, cervical cancer cell line, PMID 17938208
- ZNF143 interacts with CHD8 (physical association). anti bait coimmunoprecipitation, epithelial cell, cervical cancer cell line, PMID 17938208; affinity chromatography technology, PMID 17938208